MNXR96367: Benzylsuccinyl-CoA dehydrogenase

Reaction: FADH2 (MNXM1105762) + E-Phenylitaconyl-CoA (MNXM737234) = FAD (MNXM1364149) + Benzylsuccinyl-CoA (MNXM733506)
Not balanced or not checked.

The same reaction in each source database:
- BiGG BZSCD (Benzylsuccinyl-CoA dehydrogenase): Flavin adenine dinucleotide reduced + E-Phenylitaconyl-CoA = Flavin adenine dinucleotide oxidized + Benzylsuccinyl-CoA
